First-line immunotherapy or angiogenesis inhibitor plus chemotherapy for HER2-altered NSCLC: a retrospective real-world POLISH study
First-line immunotherapy or angiogenesis inhibitor plus chemotherapy for HER2-altered NSCLC: a retrospective real-world POLISH study. Guangjian Yang, et al. Ther Adv Med Oncol. 2022;14:17588359221082339. PMC8894956, F4

Possible mechanism for immunosuppression in HER2-altered NSCLC mediated by the PI3 K/AKT signaling pathway.

Possible Homo sapiens genes, matched automatically to the figure's text: IFNG, CGAS, TBK1, IRF3
